Regulated entity: AURKB
Type: protein
Organism: Homo sapiens
Identifier: Q96GD4
Protein name: Aurora kinase B

Curated causal relations that act on it:
1. INCENP (Inner centromere protein) up-regulates AURKB by binding.
  Evidence (PMID 12925766; Homo sapiens): Using recombinant proteins, we found that aurora b kinase activity was stimulated by incenp and that the c-terminal region of incenp was sufficient for activation.
2. KLHL13 (Kelch-like protein 13) up-regulates the activity of AURKB by binding.
  Evidence (PMID 17543862; Homo sapiens, HeLa cell): Aurora B Interacts with the Cul3 Complex during Mitosis and Is Ubiquitylated in a Cul3-Dependent Manner In Vivo and In Vitro. our results suggest that Cul3/KLHL9/KLHL13 activity is required to remove the chromosomal passenger protein Aurora B from mitotic chromosomes, and that Aurora B is ubiquitylated in vivo and in vitro in a KLHL9/13-dependent manner. We conclude that the Cul3/KLHL9/KLHL13 E3 ligase is an important cell-cycle regulator which, in addition to the anaphase-promoting complex (APC), coordinates mitotic progression and completion of cytokinesis.
3. KLHL21 (Kelch-like protein 21) up-regulates the activity of AURKB by binding.
  Evidence (PMID 19995937; Homo sapiens, HeLa cell): KLHL21 directly binds to Aurora B and mediates ubiquitination of Aurora B in vitro. In contrast to KLHL9 and KLHL13, KLHL21 localizes to midzone microtubules in anaphase and recruits Aurora B and Cul3 to this region. Together, our results suggest that different Cul3 adaptors nonredundantly regulate Aurora B during mitosis, possibly by ubiquitinating different pools of Aurora B at distinct subcellular localizations.
4. KLHL9 (Kelch-like protein 9) up-regulates the activity of AURKB by binding.
  Evidence (PMID 17543862; Homo sapiens, HeLa cell): Aurora B Interacts with the Cul3 Complex during Mitosis and Is Ubiquitylated in a Cul3-Dependent Manner In Vivo and In Vitro. our results suggest that Cul3/KLHL9/KLHL13 activity is required to remove the chromosomal passenger protein Aurora B from mitotic chromosomes, and that Aurora B is ubiquitylated in vivo and in vitro in a KLHL9/13-dependent manner. We conclude that the Cul3/KLHL9/KLHL13 E3 ligase is an important cell-cycle regulator which, in addition to the anaphase-promoting complex (APC), coordinates mitotic progression and completion of cytokinesis.
5. POGZ (Pogo transposable element with ZNF domain) up-regulates the activity of AURKB by binding.
  Evidence (PMID 20562864; Homo sapiens, neuroblastoma cell line): POGZ is required for the correct activation and dissociation of Aurora B kinase from chromosome arms during M phase. These results reveal POGZ as an essential protein that links HP1alpha dissociation with Aurora B kinase activation during mitosis.
6. AURKB (Aurora kinase B) up-regulates AURKB by phosphorylation at Thr232 (APSLRRKtMCGTLDY).
  Evidence (PMID 14722118; Homo sapiens): We report here that human aurora-b is phosphorylated at thr-232 through interaction with the inner centromere protein (incenp) in vivo. The phosphorylation of thr-232 occurs by means of an autophosphorylation mechanism, which is indispensable for the aurora-b kinase activity.
7. CHEK1 (Serine/threonine-protein kinase Chk1) up-regulates AURKB by phosphorylation at Ser331 (HPWVRANsRRVLPPS).
  Evidence (PMID 17276342; Homo sapiens): Chk1 phosphorylates aurora-b and enhances its catalytic activity in vitro.
8. CHEK2 (Serine/threonine-protein kinase Chk2) up-regulates the activity of AURKB by phosphorylation at Ser331 (HPWVRANsRRVLPPS).
  Evidence (PMID 24798733; Homo sapiens): Because Chk1 and Chk2 can share substrates ( ), we investigated whether Chk2 phosphorylates Aurora B-B-serine 331 in nocodazole. In addition, Chk2 promotes proper chromosome alignment through Aurora B-B-serine 331 phosphorylation.
9. VRK1 (Serine/threonine-protein kinase VRK1) up-regulates the activity of AURKB by phosphorylation.
  Evidence (PMID 29340707; Homo sapiens): In the VRK1 overexpression of experiment, VRK1 caused a significant stabilization of AURKB, with no change in level after 24h, which is consistent with protection of AURKB against its known degradation by ubiquitylation . The phosphorylation of AURKB by VRK1 and VRK1 by AURKB was tested using a kinase-dead form as substrate.
10. Cullin 3-RBX1-Skp1 (complex: RBX1, SKP1, CUL3) up-regulates the activity of AURKB by polyubiquitination.
  Evidence (PMID 17543862; Homo sapiens, HeLa cell): Aurora B Interacts with the Cul3 Complex during Mitosis and Is Ubiquitylated in a Cul3-Dependent Manner In Vivo and In Vitro. our results suggest that Cul3/KLHL9/KLHL13 activity is required to remove the chromosomal passenger protein Aurora B from mitotic chromosomes, and that Aurora B is ubiquitylated in vivo and in vitro in a KLHL9/13-dependent manner. We conclude that the Cul3/KLHL9/KLHL13 E3 ligase is an important cell-cycle regulator which, in addition to the anaphase-promoting complex (APC), coordinates mitotic progression and completion of cytokinesis.
11. ATM (Serine-protein kinase ATM) down-regulates AURKB (indirect).
  Evidence (PMID 18250156; Homo sapiens): Furthermore, atm-mediated i-2 phosphorylation results in the inhibition of the aurora-b kinase, the down-regulation of histone h3 serine 10 phosphorylation, and the activation of the g2/m checkpoint.
12. FBXL2 (F-box/LRR-repeat protein 2) destabilizes AURKB by binding.
  Evidence (PMID 23370391; Mus musculus, MLE-12 cell): The SCF complex contains a catalytic core consisting of Skp1, Cullin1, and the E2 ubiquitin-conjugating (Ubc) enzyme and a F box component that acts as a receptor targeting numerous substrates via phosphodegron elicited interactions. our screening studies suggested that FBXL2 also targets Aurora B protein for ubiquitination and degradation.
13. 2-[3-[[7-[3-[ethyl(2-hydroxyethyl)amino]propoxy]-4-quinazolinyl]amino]-1H-pyrazol-5-yl]-N-(3-fluorophenyl)acetamide (chemical) down-regulates the activity of AURKB by chemical inhibition.
  Evidence (PMID 22037378; in vitro): Our data set represents the most detailed comprehensive assessment of the reactivity of known and clinical kinase inhibitors across the kinome published to date.   The data also show that for at least 15 of the 27 kinases that are the primary, intended targets for the compounds tested and that are represented in the assay panel, selective inhibitors, as assessed by both absolute selectivity across the kinome and selectivity relative to the primary target, are among the 72 tested here.
14. 2-[3-[[7-[3-[ethyl(2-hydroxyethyl)amino]propoxy]-4-quinazolinyl]amino]-1H-pyrazol-5-yl]-N-(3-fluorophenyl)acetamide (chemical) down-regulates AURKB by chemical inhibition.
  Evidence (Other; Homo sapiens; Selleck)
15. 3-[4-[4-[2-[3-[(dimethylamino)methyl]phenyl]-1H-pyrrolo[2,3-b]pyridin-4-yl]-1-ethyl-3-pyrazolyl]phenyl]-1,1-dimethylurea (chemical) down-regulates AURKB by chemical inhibition.
  Evidence (Other; Homo sapiens; Selleck)
16. 4-[[5-amino-1-[(2,6-difluorophenyl)-oxomethyl]-1,2,4-triazol-3-yl]amino]benzenesulfonamide (chemical) down-regulates AURKB by chemical inhibition.
  Evidence (Other; Homo sapiens; Selleck)
17. AMG 900 (chemical) down-regulates AURKB by chemical inhibition.
  Evidence (Other; Homo sapiens; Selleck)
18. AT9283 (chemical) down-regulates AURKB by chemical inhibition.
  Evidence (Other; Homo sapiens; Selleck)
19. CCT129202 (chemical) down-regulates AURKB by chemical inhibition.
  Evidence (Other; Homo sapiens; Selleck)
20. CCT137690 (chemical) down-regulates AURKB by chemical inhibition.
  Evidence (Other; Homo sapiens; Selleck)
21. CYC-116 (chemical) down-regulates AURKB by chemical inhibition.
  Evidence (Other; Homo sapiens; Selleck)
22. ENMD-2076 (chemical) down-regulates AURKB by chemical inhibition.
  Evidence (Other; Homo sapiens; Selleck)
23. N-[4-[[4-(4-methyl-1-piperazinyl)-6-[(5-methyl-1H-pyrazol-3-yl)amino]-2-pyrimidinyl]thio]phenyl]cyclopropanecarboxamide (chemical) down-regulates AURKB by chemical inhibition.
  Evidence (Other; Homo sapiens; Selleck)
24. N-[4-[[4-(4-methyl-1-piperazinyl)-6-[(5-methyl-1H-pyrazol-3-yl)amino]-2-pyrimidinyl]thio]phenyl]cyclopropanecarboxamide (chemical) down-regulates the activity of AURKB by chemical inhibition.
  Evidence (PMID 22037378; in vitro): Our data set represents the most detailed comprehensive assessment of the reactivity of known and clinical kinase inhibitors across the kinome published to date.   The data also show that for at least 15 of the 27 kinases that are the primary, intended targets for the compounds tested and that are represented in the assay panel, selective inhibitors, as assessed by both absolute selectivity across the kinome and selectivity relative to the primary target, are among the 72 tested here.
25. N-[5-[(2R)-2-methoxy-1-oxo-2-phenylethyl]-4,6-dihydro-1H-pyrrolo[3,4-c]pyrazol-3-yl]-4-(4-methyl-1-piperazinyl)benzamide (chemical) down-regulates AURKB by chemical inhibition.
  Evidence (Other; Homo sapiens; Selleck)
26. PF-03814735 (chemical) down-regulates AURKB by chemical inhibition.
  Evidence (Other; Homo sapiens; Selleck)
27. PHA-680632 (chemical) down-regulates AURKB by chemical inhibition.
  Evidence (Other; Homo sapiens; Selleck)
28. SNS-314 Mesylate (chemical) down-regulates AURKB by chemical inhibition.
  Evidence (Other; Homo sapiens; Selleck)
29. TAK-901 (chemical) down-regulates AURKB by chemical inhibition.
  Evidence (Other; Homo sapiens; Selleck)
30. ZM447439 (chemical) down-regulates AURKB by chemical inhibition.
  Evidence (Other; Homo sapiens; Selleck)
31. hesperadin (chemical) down-regulates AURKB by chemical inhibition.
  Evidence (Other; Homo sapiens; Selleck)
32. Cullin 1-RBX1-Skp1 (complex: RBX1, SKP1, CUL1) destabilizes AURKB by polyubiquitination.
  Evidence (PMID 23370391; Mus musculus, MLE-12 cell): The SCF complex contains a catalytic core consisting of Skp1, Cullin1, and the E2 ubiquitin-conjugating (Ubc) enzyme and a F box component that acts as a receptor targeting numerous substrates via phosphodegron elicited interactions. our screening studies suggested that FBXL2 also targets Aurora B protein for ubiquitination and degradation.